Chlorophyll biosynthesis (light-independent) in Huperzia lucidula (Shining clubmoss) (Lycopodium lucidulum)

Class: Porphyrin-containing compound metabolism

Member: Light-independent protochlorophyllide reductase subunit B, gene chlB, UniProt Q5SCX2, EC 1.3.7.7
  chlorophyllide a + oxidized 2[4Fe-4S]-[ferredoxin] + 2 ADP + 2 phosphate = protochlorophyllide a + reduced 2[4Fe-4S]-[ferredoxin] + 2 ATP + 2 H2O [RHEA:28202]
  Cofactors: [4Fe-4S] cluster
  Location: Plastid, chloroplast
  Evidence for the pathway: by sequence model
Member: Light-independent protochlorophyllide reductase iron-sulfur ATP-binding protein, gene chlL, UniProt Q5SCY9, EC 1.3.7.7
  chlorophyllide a + oxidized 2[4Fe-4S]-[ferredoxin] + 2 ADP + 2 phosphate = protochlorophyllide a + reduced 2[4Fe-4S]-[ferredoxin] + 2 ATP + 2 H2O [RHEA:28202]
  Cofactors: [4Fe-4S] cluster
  Location: Plastid, chloroplast
  Function: Component of the dark-operative protochlorophyllide reductase (DPOR) that uses Mg-ATP and reduced ferredoxin to reduce ring D of protochlorophyllide (Pchlide) to form chlorophyllide a (Chlide). This reaction is light-independent. The L component serves as a unique electron donor to the NB-component of the complex, and binds Mg-ATP.
  Evidence for the pathway: by sequence model
Member: Light-independent protochlorophyllide reductase subunit N, gene chlN, UniProt Q5SCY8, EC 1.3.7.7
  chlorophyllide a + oxidized 2[4Fe-4S]-[ferredoxin] + 2 ADP + 2 phosphate = protochlorophyllide a + reduced 2[4Fe-4S]-[ferredoxin] + 2 ATP + 2 H2O [RHEA:28202]
  Cofactors: [4Fe-4S] cluster
  Location: Plastid, chloroplast
  Function: Component of the dark-operative protochlorophyllide reductase (DPOR) that uses Mg-ATP and reduced ferredoxin to reduce ring D of protochlorophyllide (Pchlide) to form chlorophyllide a (Chlide). This reaction is light-independent. The NB-protein (ChlN-ChlB) is the catalytic component of the complex.
  Evidence for the pathway: by sequence model
